Caption: Main molecular pathways engaged in the nonreversal of cell cycle arrest and perpetuation and propagation of stress-induced premature senescence (SIPS) after diverse renal insults. Metabolic, toxic, or ischemic stressors conspire to activate p38 mitogen-activated protein kinase (MAPK) and induce oxidative stress, which, in turn, result in phosphorylation of p53, p21, and p16 and suppression of retinoblastoma protein (pRb) phosphorylation, leading to cell cycle arrest (thus, MAPK and oxidative stress may induce either SIPS or apoptosis; hence, the scheme indicates both). Accompanying decline in sirtuin 1 (SIRT-1) activity leads to repression of forkhead box protein O (FoxO)-1 and FoxO-3 with the loss of reactive oxygen species (ROS) resistance, while affecting production of autophagic proteins and peroxisome proliferator-activated receptor γ coactivator-1α (PGC-1). The ensuing activation of mechanistic target of rapamycin complex 1 (mTORC1), assisted by insulin, insulin-like growth factor-1 (IGF-1), Wnt9a, and Klotho deficiency, results in suppression of autophagy. Reduced SIRT-1 activity also leads, via impaired deacetylation of p53 and liver kinase B1 (LKB1), to continuing activation of p53 and suppression of AMP-activated protein kinase (AMPK), respectively. These, in turn, perpetuate cell cycle arrest and activation of mTOR. Additive effect of reduced autophagy and cell cycle arrest is responsible for developing SIPS. A shift in balance between pro-apoptosis and anti-apoptosis in favor of anti-apoptotic signaling further seals the fate of the cell to persistent senescence. Accompanying it, senescence-associated secretory products (SASPs) enable further stress signaling, even if the initial stressor has been terminated, and engender propagation of proinflammatory and profibrotic signaling locally and systemically. The critical elements of the pathway are framed.
Paper: Chronic Kidney Disease. Michael S. Goligorsky. Am J Pathol. 2020 Jun;190(6):1164-1171. PMC7280755, F2
Pathway figure: Chronic Kidney Disease
